EC 2.1.1.25: phenol O-methyltransferase

Class: Transferases (EC 2.-.-.-) > Transferring one-carbon groups (EC 2.1.-.-) > Methyltransferases (EC 2.1.1.-)
Reaction catalysed:
- phenol + S-adenosyl-L-methionine = anisole + S-adenosyl-L-homocysteine + H(+)
Rhea reactions: phenol + S-adenosyl-L-methionine = anisole + S-adenosyl-L-homocysteine + H(+) (RHEA:14809)
Comments:
- Acts on a wide variety of simple alkyl-, methoxy- and halo-phenols.
